MetaCyc pathway: superpathway of phospholipid biosynthesis II (plants)

96 reactions in ModelSEED biochemistry, ordered through shared intermediates.

1. rxn00611 | sn-Glycerol-3-phosphate:NAD+ 2-oxidoreductase | NAD + Glycerol-3-phosphate <=> NADH + H+ + Glycerone-phosphate | EC 1.1.1.8, 1.1.1.94; dG'0 5.6 +/- 1.0 kcal/mol (openTECR)
2. rxn00612 | sn-Glycerol-3-phosphate:NADP+ 2-oxidoreductase | NADP + Glycerol-3-phosphate <=> NADPH + H+ + Glycerone-phosphate | EC 1.1.1.94; dG'0 5.5 +/- 1.5 kcal/mol (dGPredictor)
3. rxn10204 | acyl-CoA:sn-glycerol-3-phosphate 1-O-acyltransferase | Glycerol-3-phosphate + strcoa <=> CoA + 1-octadecanoyl-sn-glycerol 3-phosphate | EC 2.3.1.15; dG'0 0.2 +/- 0.6 kcal/mol (eQuilibrator)
4. rxn37219 | 1-acylglycerolphosphate acyltransferase | strcoa + 1-octadecanoyl-sn-glycerol 3-phosphate <=> CoA + distearoyl phosphatidate | EC 2.3.1.51; dG'0 -0.3 +/- 0.6 kcal/mol (eQuilibrator)
5. rxn36659 | cytidine diphosphoglyceride pyrophosphorylase | CTP + H+ + distearoyl phosphatidate <=> PPi + CDP-1,2-dioctadecanoylglycerol | EC 2.7.7.41; dG'0 -3.0 +/- 0.5 kcal/mol (eQuilibrator)
6. rxn36951 | 3-phosphatidyl-1'-glycerol-3'-phosphate synthase | Glycerol-3-phosphate + CDP-1,2-dioctadecanoylglycerol <=> CMP + H+ + phosphatidylglycerophosphate (dioctadecanoyl, n-C18:0) | EC 2.7.8.5
7. rxn36936 | phosphatidylglycerol phosphatase | H2O + phosphatidylglycerophosphate (dioctadecanoyl, n-C18:0) => Phosphate + phosphatidylglycerol (dioctadecanoyl, n-C18:0) | EC 3.1.3.27; dG'0 -2.9 +/- 0.3 kcal/mol (eQuilibrator)
8. rxn19848 | glycerol phosphate dehydrogenase (nicotinamide adenine dinucleotide (phosphate)) | Glycerol-3-phosphate + NAD-P-OR-NOP <=> H+ + Glycerone-phosphate + NADH-P-OR-NOP | EC 1.1.1.94
9. rxn20527 | RXN-13313.c | H2O + phosphatidylglycerophosphate (1-18:1(9Z), 2-16:1) => Phosphate + 1-18:1-2-16:0-phosphatidylglycerol | EC 3.1.3.27; dG'0 -2.9 +/- 0.3 kcal/mol (eQuilibrator)
10. rxn20934 | acyl-ACP:sn-glycerol-3-phosphate 1-O-acyltransferase | Glycerol-3-phosphate + Acyl-[acyl-carrier protein] <=> ACP + ACYL-SN-GLYCEROL-3P | EC 2.3.1.15
11. rxn16846 | 1-acylglycerol-3-phosphate O-acyltransferase | Acyl-[acyl-carrier protein] + ACYL-SN-GLYCEROL-3P <=> ACP + L-PHOSPHATIDATE | EC 2.3.1.51
12. rxn19270 | cytidine diphosphoglyceride pyrophosphorylase | CTP + H+ + L-PHOSPHATIDATE <=> PPi + CDPDIACYLGLYCEROL | EC 2.7.7.41
13. rxn17715 | cytidine diphosphoglyceride-inositol phosphatidyltransferase | L-Inositol + CDPDIACYLGLYCEROL <=> CMP + H+ + L-1-phosphatidyl-inositols | EC 2.7.8.11
14. rxn23669 | acyl-CoA:sn-glycerol-3-phosphate 1-O-acyltransferase | Glycerol-3-phosphate + Fatty-Acyl-CoA <=> CoA + ACYL-SN-GLYCEROL-3P | EC 2.3.1.15
15. rxn23713 | 1-acylglycerolphosphate acyltransferase | ACYL-SN-GLYCEROL-3P + Fatty-Acyl-CoA <=> CoA + L-PHOSPHATIDATE | EC 2.3.1.51
16. rxn24108 | RXN-5641.c | L-Serine + H+ => CO2 + Aminoethanol | EC 4.1.1.-; dG'0 -3.1 +/- 0.9 kcal/mol (Group contribution)
17. rxn01071 | ATP:ethanolamine O-phosphotransferase | ATP + Aminoethanol <=> ADP + H+ + Phosphoethanolamine | EC 2.7.1.82
18. rxn01478 | S-Adenosyl-L-methionine:ethanolamine-phosphate N-methyltransferase | S-Adenosyl-L-methionine + Phosphoethanolamine <=> S-Adenosyl-homocysteine + H+ + N-Methylethanolamine phosphate | EC 2.1.1.103
19. rxn02421 | CTP:N-methylethanolamine-phosphate cytidylyltransferase | CTP + H+ + N-Methylethanolamine phosphate <=> PPi + CDP-N-methylethanolamine | EC 2.7.7.57; dG'0 -3.0 +/- 0.5 kcal/mol (eQuilibrator)
20. rxn26756 | RXN4FS-1.c | CDP-N-methylethanolamine + 1,2-Diacyl-sn-glycerol <=> CMP + H+ + CPD-405 | EC 2.7.8.-
21. rxn17432 | phospholipid methyltransferase | S-Adenosyl-L-methionine + CPD-405 <=> S-Adenosyl-homocysteine + H+ + CPD-160 | EC 2.1.1.71
22. rxn26762 | phosphatidyl-N-dimethylethanolamine N-methyltransferase | S-Adenosyl-L-methionine + CPD-160 <=> S-Adenosyl-homocysteine + H+ + Lecithin | EC 2.1.1.71
23. rxn28237 | RXNQT-4382.m | Glycerol-3-phosphate + Palmitoyl-CoA <=> CoA + 1-Palmitoylglycerol 3-phosphate | EC 2.3.1.15; dG'0 0.8 +/- 0.6 kcal/mol (eQuilibrator)
24. rxn37217 | 1-acylglycerolphosphate acyltransferase | Palmitoyl-CoA + 1-Palmitoylglycerol 3-phosphate <=> CoA + dipalmitoyl phosphatidate | EC 2.3.1.51; dG'0 0.4 +/- 0.6 kcal/mol (eQuilibrator)
25. rxn19272 | cytidine diphosphoglyceride pyrophosphorylase | CTP + H+ + dipalmitoyl phosphatidate <=> PPi + CDP-1,2-dipalmitoylglycerol | EC 2.7.7.41; dG'0 -3.0 +/- 0.5 kcal/mol (eQuilibrator)
26. rxn20553 | 3-phosphatidyl-1'-glycerol-3'-phosphate synthase | Glycerol-3-phosphate + CDP-1,2-dipalmitoylglycerol <=> CMP + H+ + 1,2-dipalmitoyl-phosphatidylglycerol-phosphate | EC 2.7.8.5
27. rxn36937 | phosphatidylglycerol phosphatase | H2O + 1,2-dipalmitoyl-phosphatidylglycerol-phosphate => Phosphate + 1,2-dihexadecanoyl-sn-glycero-3-phospho-(1'-sn-glycerol) | EC 3.1.3.27; dG'0 -2.9 +/- 0.3 kcal/mol (eQuilibrator)
28. rxn36938 | phosphatidylglycerol phosphatase | H2O + Phosphatidylglycerophosphate (dihexadec-9-enoyl, n-C16:1) => Phosphate + phosphatidylglycerol (dihexadec-9-enoyl, n-C16:1) | EC 3.1.3.27; dG'0 -2.9 +/- 0.3 kcal/mol (eQuilibrator)
29. rxn45303 | unnamed reaction | Glycerol-3-phosphate + Acyl-[acyl-carrier protein] <=> ACP
30. rxn45349 | unnamed reaction | Glycerol-3-phosphate + ACYL-COA <=> CoA
31. rxn48239 | unnamed reaction | ADP + H+ => ATP + Choline | EC 2.7.1.32
32. rxn00751 | ATP:choline phosphotransferase | ATP + Choline <=> ADP + H+ + Phosphocholine | EC 2.7.1.32; dG'0 -4.2 +/- 0.1 kcal/mol (eQuilibrator)
33. rxn01380 | CTP:choline-phosphate cytidylyltransferase | CTP + H+ + Phosphocholine <=> PPi + CDPcholine | EC 2.7.7.15; dG'0 1.0 +/- 0.0 kcal/mol (openTECR)
34. rxn37255 | phosphocholine diacylglyceroltransferase | CDPcholine + 1,2-dipalmitoylglycerol <=> CMP + H+ + 1,2-dihexadecanoyl-sn-glycero-3-phosphocholine | EC 2.7.8.2
35. rxn01479 | CTP:ethanolamine-phosphate cytidylyltransferase | CTP + H+ + Phosphoethanolamine <=> PPi + CDPethanolamine | EC 2.7.7.14; dG'0 0.5 +/- 0.0 kcal/mol (openTECR)
36. rxn19681 | phosphorylethanolamine-glyceride transferase | CDPethanolamine + 1,2-Diacyl-sn-glycerol <=> CMP + H+ + L-1-PHOSPHATIDYL-ETHANOLAMINE | EC 2.7.8.1
37. rxn23676 | L-serine-phosphatidylethanolamine phosphatidyltransferase | L-Serine + L-1-PHOSPHATIDYL-ETHANOLAMINE <=> Aminoethanol + L-1-PHOSPHATIDYL-SERINE | EC 2.7.8.29
38. rxn20567 | phosphatidylserine decarboxylase | H+ + L-1-PHOSPHATIDYL-SERINE <=> CO2 + L-1-PHOSPHATIDYL-ETHANOLAMINE | EC 4.1.1.65
39. rxn04681 | S-Adenosyl-L-methionine:methylethanolamine phosphate N-methyltransferase | S-Adenosyl-L-methionine + N-Methylethanolamine phosphate <=> S-Adenosyl-homocysteine + H+ + Phosphodimethylethanolamine | EC 2.1.1.103
40. rxn26772 | RXN4FS-3.c | CTP + H+ + Phosphodimethylethanolamine <=> PPi + CDP-N-dimethylethanolamine | EC 2.7.7.-; dG'0 -3.0 +/- 0.5 kcal/mol (eQuilibrator)
41. rxn26773 | RXN4FS-4.c | 1,2-Diacyl-sn-glycerol + CDP-N-dimethylethanolamine <=> CMP + H+ + CPD-160 | EC 2.7.8.-
42. rxn04682 | S-Adenosyl-L-methionine:phosphodimethylethanolamine N-methyltransferase | S-Adenosyl-homocysteine + H+ + Phosphocholine => S-Adenosyl-L-methionine + Phosphodimethylethanolamine | EC 2.1.1.103
43. rxn20526 | phosphatidylglycerol phosphatase | H2O + L-1-PHOSPHATIDYL-GLYCEROL-P <=> Phosphate + L-1-PHOSPHATIDYL-GLYCEROL | EC 3.1.3.27
44. rxn20547 | 3-phosphatidyl-1'-glycerol-3'-phosphate synthase | Glycerol-3-phosphate + CDPDIACYLGLYCEROL <=> CMP + H+ + L-1-PHOSPHATIDYL-GLYCEROL-P | EC 2.7.8.5
45. rxn20569 | CDP-diacylglycerol:L-serine 3-sn-phosphatidyltransferase | L-Serine + CDPDIACYLGLYCEROL <=> CMP + H+ + L-1-PHOSPHATIDYL-SERINE | EC 2.7.8.8
46. rxn23677 | L-serine-phosphatidylethanolamine phosphatidyltransferase | L-Serine + 1-Hexadecanoyl-2-(9Z-octadecenoyl)-sn-glycero-3-phosphoethanolamine <=> Aminoethanol + 1-Hexadecanoyl-2-(9Z-octadecenoyl)-sn-glycero-3-phosphoserine | EC 2.7.8.29
47. rxn36960 | phosphatidylserine decarboxylase | H+ + 1-Hexadecanoyl-2-(9Z-octadecenoyl)-sn-glycero-3-phosphoserine => CO2 + 1-Hexadecanoyl-2-(9Z-octadecenoyl)-sn-glycero-3-phosphoethanolamine | EC 4.1.1.65
48. rxn23678 | L-serine-phosphatidylethanolamine phosphatidyltransferase | L-Serine + 1-16:0-2-18:2-phosphatidylethanolamine <=> Aminoethanol + 1-16:0-2-18:2-phosphatidylserine | EC 2.7.8.29
49. rxn36961 | phosphatidylserine decarboxylase | H+ + 1-16:0-2-18:2-phosphatidylserine => CO2 + 1-16:0-2-18:2-phosphatidylethanolamine | EC 4.1.1.65
50. rxn23679 | L-serine-phosphatidylethanolamine phosphatidyltransferase | L-Serine + 1-16:0-2-18:3-phosphatidylethanolamine <=> Aminoethanol + 1-16:0-2-18:3-phosphatidylserine | EC 2.7.8.29
51. rxn36962 | phosphatidylserine decarboxylase | H+ + 1-16:0-2-18:3-phosphatidylserine => CO2 + 1-16:0-2-18:3-phosphatidylethanolamine | EC 4.1.1.65
52. rxn23680 | L-serine-phosphatidylethanolamine phosphatidyltransferase | L-Serine + 1-(9Z-hexadecenoyl)-2-(9Z,12Z,15Z-octadecatrienoyl)-sn-glycero-3-phosphoethanolamine <=> Aminoethanol + 1-(9Z-hexadecenoyl)-2-(9Z,12Z,15Z-octadecatrienoyl)-sn-glycero-3-phosphoserine | EC 2.7.8.29
53. rxn36963 | phosphatidylserine decarboxylase | H+ + 1-(9Z-hexadecenoyl)-2-(9Z,12Z,15Z-octadecatrienoyl)-sn-glycero-3-phosphoserine => CO2 + 1-(9Z-hexadecenoyl)-2-(9Z,12Z,15Z-octadecatrienoyl)-sn-glycero-3-phosphoethanolamine | EC 4.1.1.65
54. rxn23681 | L-serine-phosphatidylethanolamine phosphatidyltransferase | L-Serine + 1-18:0-2-18:1-phosphatidylethanolamine <=> Aminoethanol + 1-18:0-2-18:1-phosphatidylserine | EC 2.7.8.29
55. rxn36964 | phosphatidylserine decarboxylase | H+ + 1-18:0-2-18:1-phosphatidylserine => CO2 + 1-18:0-2-18:1-phosphatidylethanolamine | EC 4.1.1.65
56. rxn23682 | L-serine-phosphatidylethanolamine phosphatidyltransferase | L-Serine + 1-18:0-2-18:2-phosphatidylethanolamine <=> Aminoethanol + 1-18:0-2-18:2-phosphatidylserine | EC 2.7.8.29
57. rxn36965 | phosphatidylserine decarboxylase | H+ + 1-18:0-2-18:2-phosphatidylserine => CO2 + 1-18:0-2-18:2-phosphatidylethanolamine | EC 4.1.1.65
58. rxn23683 | L-serine-phosphatidylethanolamine phosphatidyltransferase | L-Serine + 1-18:0-2-18:3-phosphatidylethanolamine <=> Aminoethanol + 1-18:0-2-18:3-phosphatidylserine | EC 2.7.8.29
59. rxn36966 | phosphatidylserine decarboxylase | H+ + 1-18:0-2-18:3-phosphatidylserine => CO2 + 1-18:0-2-18:3-phosphatidylethanolamine | EC 4.1.1.65
60. rxn23684 | L-serine-phosphatidylethanolamine phosphatidyltransferase | L-Serine + 1-(9Z-octadecenoyl)-2-(9Z,12Z-octadecadienoyl)-sn-glycero-3-phosphoethanolamine <=> Aminoethanol + 1-(9Z-octadecenoyl)-2-(9Z,12Z-octadecadienoyl)-sn-glycero-3-phosphoserine | EC 2.7.8.29
61. rxn36967 | phosphatidylserine decarboxylase | H+ + 1-(9Z-octadecenoyl)-2-(9Z,12Z-octadecadienoyl)-sn-glycero-3-phosphoserine => CO2 + 1-(9Z-octadecenoyl)-2-(9Z,12Z-octadecadienoyl)-sn-glycero-3-phosphoethanolamine | EC 4.1.1.65
62. rxn23685 | L-serine-phosphatidylethanolamine phosphatidyltransferase | L-Serine + 1,2-(9Z,12Z,15Z-octadecatrienoyl)-sn-glycero-3-phosphoethanolamine <=> Aminoethanol + 1,2-(9Z,12Z,15Z-octadecatrienoyl)-sn-glycero-3-phosphoserine | EC 2.7.8.29
63. rxn36968 | phosphatidylserine decarboxylase | H+ + 1,2-(9Z,12Z,15Z-octadecatrienoyl)-sn-glycero-3-phosphoserine => CO2 + 1,2-(9Z,12Z,15Z-octadecatrienoyl)-sn-glycero-3-phosphoethanolamine | EC 4.1.1.65
64. rxn23686 | L-serine-phosphatidylethanolamine phosphatidyltransferase | L-Serine + 1-20:0-2-18:2-phosphatidylethanolamine <=> Aminoethanol + 1-20:0-2-18:2-phosphatidylserine | EC 2.7.8.29
65. rxn36969 | phosphatidylserine decarboxylase | H+ + 1-20:0-2-18:2-phosphatidylserine => CO2 + 1-20:0-2-18:2-phosphatidylethanolamine | EC 4.1.1.65
66. rxn23687 | L-serine-phosphatidylethanolamine phosphatidyltransferase | L-Serine + 1-(11Z-eicosenoyl)-2-(9Z,12Z-octadecadienoyl)-sn-glycero-3-phosphoethanolamine <=> Aminoethanol + 1-(11Z-eicosenoyl)-2-(9Z,12Z-octadecadienoyl)-sn-glycero-3-phosphoserine | EC 2.7.8.29
67. rxn36970 | phosphatidylserine decarboxylase | H+ + 1-(11Z-eicosenoyl)-2-(9Z,12Z-octadecadienoyl)-sn-glycero-3-phosphoserine => CO2 + 1-(11Z-eicosenoyl)-2-(9Z,12Z-octadecadienoyl)-sn-glycero-3-phosphoethanolamine | EC 4.1.1.65
68. rxn23688 | L-serine-phosphatidylethanolamine phosphatidyltransferase | L-Serine + 1-20:0-2-18:3-phosphatidylethanolamine <=> Aminoethanol + 1-20:0-2-18:3-phosphatidylserine | EC 2.7.8.29
69. rxn36971 | phosphatidylserine decarboxylase | H+ + 1-20:0-2-18:3-phosphatidylserine => CO2 + 1-20:0-2-18:3-phosphatidylethanolamine | EC 4.1.1.65
70. rxn23689 | L-serine-phosphatidylethanolamine phosphatidyltransferase | L-Serine + 1-(11Z-eicosenoyl)-2-(9Z,12Z,15Z-octadecatrienoyl)-sn-glycero-3-phosphoethanolamine <=> Aminoethanol + 1-(11Z-eicosenoyl)-2-(9Z,12Z,15Z-octadecadienoyl)-sn-glycero-3-phosphoserine | EC 2.7.8.29
71. rxn36972 | phosphatidylserine decarboxylase | H+ + 1-(11Z-eicosenoyl)-2-(9Z,12Z,15Z-octadecadienoyl)-sn-glycero-3-phosphoserine => CO2 + 1-(11Z-eicosenoyl)-2-(9Z,12Z,15Z-octadecatrienoyl)-sn-glycero-3-phosphoethanolamine | EC 4.1.1.65
72. rxn23690 | L-serine-phosphatidylethanolamine phosphatidyltransferase | L-Serine + 1-(11Z,14Z-eicosadienoyl)-2-(9Z,12Z-octadecadienoyl)-sn-glycero-3-phosphoethanolamine <=> Aminoethanol + 1-(11Z,14Z-eicosadienoyl)-2-(9Z,12Z-octadecatrienoyl)-sn-glycero-3-phosphoserine | EC 2.7.8.29
73. rxn36973 | phosphatidylserine decarboxylase | H+ + 1-(11Z,14Z-eicosadienoyl)-2-(9Z,12Z-octadecatrienoyl)-sn-glycero-3-phosphoserine => CO2 + 1-(11Z,14Z-eicosadienoyl)-2-(9Z,12Z-octadecadienoyl)-sn-glycero-3-phosphoethanolamine | EC 4.1.1.65
74. rxn23691 | L-serine-phosphatidylethanolamine phosphatidyltransferase | L-Serine + 1-(11Z,14Z-eicosadienoyl)-2-(9Z,12Z,15Z-octadecatrienoyl)-sn-glycero-3-phosphoethanolamine <=> Aminoethanol + 1-(11Z,14Z-eicosadienoyl)-2-(9Z,12Z,15Z-octadecadienoyl)-sn-glycero-3-phosphoserine | EC 2.7.8.29
75. rxn36974 | phosphatidylserine decarboxylase | H+ + 1-(11Z,14Z-eicosadienoyl)-2-(9Z,12Z,15Z-octadecadienoyl)-sn-glycero-3-phosphoserine => CO2 + 1-(11Z,14Z-eicosadienoyl)-2-(9Z,12Z,15Z-octadecatrienoyl)-sn-glycero-3-phosphoethanolamine | EC 4.1.1.65
76. rxn23692 | L-serine-phosphatidylethanolamine phosphatidyltransferase | L-Serine + 1-(11Z,14Z,17Z-eicosatrienoyl)-2-(9Z,12Z,15Z-octadecatrienoyl)-sn-glycero-3-phosphoethanolamine <=> Aminoethanol + 1-(11Z,14Z,17Z-eicosatrienoyl)-2-(9Z,12Z,15Z-octadecadienoyl)-sn-glycero-3-phosphoserine | EC 2.7.8.29
77. rxn36975 | phosphatidylserine decarboxylase | H+ + 1-(11Z,14Z,17Z-eicosatrienoyl)-2-(9Z,12Z,15Z-octadecadienoyl)-sn-glycero-3-phosphoserine => CO2 + 1-(11Z,14Z,17Z-eicosatrienoyl)-2-(9Z,12Z,15Z-octadecatrienoyl)-sn-glycero-3-phosphoethanolamine | EC 4.1.1.65
78. rxn23694 | L-serine-phosphatidylethanolamine phosphatidyltransferase | L-Serine + 1-22:0-2-18:3-phosphatidylethanolamine <=> Aminoethanol + 1-22:0-2-18:3-phosphatidylserine | EC 2.7.8.29
79. rxn36976 | phosphatidylserine decarboxylase | H+ + 1-22:0-2-18:3-phosphatidylserine => CO2 + 1-22:0-2-18:3-phosphatidylethanolamine | EC 4.1.1.65
80. rxn23695 | L-serine-phosphatidylethanolamine phosphatidyltransferase | L-Serine + 1-24:0-2-18:2-phosphatidylethanolamine <=> Aminoethanol + 1-24:0-2-18:2-phosphatidylserine | EC 2.7.8.29
81. rxn36977 | phosphatidylserine decarboxylase | H+ + 1-24:0-2-18:2-phosphatidylserine => CO2 + 1-24:0-2-18:2-phosphatidylethanolamine | EC 4.1.1.65
82. rxn23696 | L-serine-phosphatidylethanolamine phosphatidyltransferase | L-Serine + 1-24:0-2-18:3-phosphatidylethanolamine <=> Aminoethanol + 1-24:0-2-18:3-phosphatidylserine | EC 2.7.8.29
83. rxn36978 | phosphatidylserine decarboxylase | H+ + 1-24:0-2-18:3-phosphatidylserine => CO2 + 1-24:0-2-18:3-phosphatidylethanolamine | EC 4.1.1.65
84. rxn23697 | L-serine-phosphatidylethanolamine phosphatidyltransferase | L-Serine + 1-(15Z-tetracosenoyl)-2-(9Z,12Z-octadecadienoyl)-sn-glycero-3-phosphoethanolamine <=> Aminoethanol + 1-(15Z-tetracosenoyl)-2-(9Z,12Z-octadecadienoyl)-sn-glycero-3-phosphoserine | EC 2.7.8.29
85. rxn36979 | phosphatidylserine decarboxylase | H+ + 1-(15Z-tetracosenoyl)-2-(9Z,12Z-octadecadienoyl)-sn-glycero-3-phosphoserine => CO2 + 1-(15Z-tetracosenoyl)-2-(9Z,12Z-octadecadienoyl)-sn-glycero-3-phosphoethanolamine | EC 4.1.1.65
86. rxn23698 | L-serine-phosphatidylethanolamine phosphatidyltransferase | L-Serine + 1-(15Z-tetracosenoyl)-2-(9Z,12Z,15Z-octadecatrienoyl)-sn-glycero-3-phosphoethanolamine <=> Aminoethanol + 1-(15Z-tetracosenoyl)-2-(9Z,12Z,15Z-octadecadienoyl)-sn-glycero-3-phosphoserine | EC 2.7.8.29
87. rxn36980 | phosphatidylserine decarboxylase | H+ + 1-(15Z-tetracosenoyl)-2-(9Z,12Z,15Z-octadecadienoyl)-sn-glycero-3-phosphoserine => CO2 + 1-(15Z-tetracosenoyl)-2-(9Z,12Z,15Z-octadecatrienoyl)-sn-glycero-3-phosphoethanolamine | EC 4.1.1.65
88. rxn35671 | cytidine diphosphoglyceride-inositol phosphatidyltransferase | L-Inositol + CDP-1,2-dipalmitoylglycerol <=> CMP + H+ + dipalmitoyl-L-1-phosphatidyl-inositol | EC 2.7.8.11
89. rxn36716 | phosphorylethanolamine-glyceride transferase | CDPethanolamine + 1,2-dipalmitoylglycerol <=> CMP + H+ + 1,2-dipalmitoyl-phosphatidyl-ethanolamine | EC 2.7.8.1
90. rxn37193 | L-serine-phosphatidylethanolamine phosphatidyltransferase | L-Serine + 1,2-dipalmitoyl-phosphatidyl-ethanolamine <=> Aminoethanol + 1,2-dipalmitoyl-phosphatidylserine | EC 2.7.8.29
91. rxn36959 | phosphatidylserine decarboxylase | H+ + 1,2-dipalmitoyl-phosphatidylserine => CO2 + 1,2-dipalmitoyl-phosphatidyl-ethanolamine | EC 4.1.1.65
92. rxn36958 | phosphatidylserine decarboxylase | H+ + phosphatidylserine (dioctadecanoyl, n-C18:0) => CO2 + phosphatidylethanolamine (dioctadecanoyl, n-C18:0) | EC 4.1.1.65
93. rxn37192 | L-serine-phosphatidylethanolamine phosphatidyltransferase | L-Serine + phosphatidylethanolamine (dioctadecanoyl, n-C18:0) <=> Aminoethanol + phosphatidylserine (dioctadecanoyl, n-C18:0) | EC 2.7.8.29
94. rxn37004 | CDP-diacylglycerol:L-serine 3-sn-phosphatidyltransferase | L-Serine + CDP-1,2-dioctadecanoylglycerol <=> CMP + H+ + phosphatidylserine (dioctadecanoyl, n-C18:0) | EC 2.7.8.8
95. rxn37005 | CDP-diacylglycerol:L-serine 3-sn-phosphatidyltransferase | L-Serine + CDP-1,2-dipalmitoylglycerol <=> CMP + H+ + 1,2-dipalmitoyl-phosphatidylserine | EC 2.7.8.8
96. rxn41772 | unnamed reaction | ACYL-COA + ACYL-SN-GLYCEROL-3P <=> CoA + L-PHOSPHATIDATE

Classes: Phospholipid Biosynthesis; Fatty Acid and Lipid Biosynthesis

Contains: CDP-diacylglycerol biosynthesis I; CDP-diacylglycerol biosynthesis II; diacylglycerol biosynthesis (PUFA enrichment in oilseed); phosphatidylcholine biosynthesis I; phosphatidylcholine biosynthesis II; phosphatidylcholine biosynthesis III; phosphatidylcholine biosynthesis IV; phosphatidylethanolamine biosynthesis I; phosphatidylethanolamine biosynthesis II; phosphatidylethanolamine biosynthesis III; phosphatidylglycerol biosynthesis I (plastidic); phosphatidylglycerol biosynthesis II (non-plastidic); phosphatidylinositol biosynthesis II (eukaryotes); phosphatidylserine biosynthesis II; superpathway of phosphatidylcholine biosynthesis